microRNA: gga-miR-218-5p
Species: Gallus gallus
Database: miRTarBase
Content: experimentally tested microRNA to target interactions; genes are those of the organism named

Repressed targets with strong evidence (2):
- CA2 (carbonic anhydrase 2): Luciferase reporter assay, Western blotting, qRT-PCR, Immunohistochemistry (IHC) (site AACCCUUUUUGCUAAGCACAA); PMID 36167021
- NPAS2 (neuronal PAS domain protein 2): Luciferase reporter assay, Western blotting, qRT-PCR, Immunohistochemistry (IHC) (site GAACUCAAAUUGUAAGCACAA); PMID 36167021
